CA11 (Homo sapiens): relations recorded in HumanCyc
These relations were computed from reaction records, so a cited paper may support only one of the underlying steps.

CA11 catalyses a step that follows the step catalysed by ALDH6A1 [PMID 10947204]; SLC4A10; SLC4A5 [PMID 11788353]; SLC4A8 [PMID 11133997].
CA11 catalyses a step that precedes the step catalysed by BST1; CD38 [PMID 8253715]; DNM1; DNM1L; DNM2; DNM3; ENPP1; ENPP3; ENTPD1 [PMID 8529670, 8955160]; ENTPD3; ENTPD8; GAPDH; GCH1 [PMID 2500984, 8068008]; GGCX [PMID 9845520, 12475254]; LCMT2; LSG1; MTG1; NOCT [PMID 31147539]; NTPCR [PMID 17291528]; PAICS [PMID 2253271].
CA11 controls consumption of hydrogencarbonate.
CA11 controls production of carbon dioxide; water.